Reaction: indole-5,6-quinone-2-carboxylate (MNXM6292) = Eumelanin (MNXM722980)
Not balanced or not checked.
Compounds:
- indole-5,6-quinone-2-carboxylate (MNXM6292; chebi:177869), C9H4NO4, charge -1, SMILES O=C([O-])C1=CC2=CC(=O)C(=O)C=C2N1
- Eumelanin (MNXM722980; keggC:C17937), C16H8N2O4*4, charge 0, SMILES [*]C1=CC2=C([*])C(=O)C(=O)C(C3=C4C=C([*])NC4=C([*])C(O)C3O)=C2N1

The same reaction in each source database:
- KEGG: 5,6-Indolequinone-2-carboxylic acid <=> Eumelanin
- ModelSEED: 5,6-Indolequinone-2-carboxylic acid = Eumelanin

Names: R06612

Source identifiers: KEGG R06612, ModelSEED rxn15631
MetaNetX MNXR139462
